A compound

## Properties
- Formula: C10H14O3
- Exact mass: 182.0943
- Mol weight: 182.22

This compound is 2,4,5-Trimethoxytoluene.
KEGG compound C17823

## Cross-references
- PubChem: 96024121
- ChEBI: 81355
- J-GLOBAL: J534.830G
